iRC1080: Pyrimidine metabolism
Organism: Chlamydomonas reinhardtii
72 reactions and 43 genes.

reaction | equation | compartment | EC | gene rule | PMID
ATP:CDP phosphotransferase, mitochondria | ATP + CDP → ADP + CTP | mitochondria | 2.7.4.6 | CRv4_Au5_s26_g9990_t1 | -
Cytidylate kinase (CMP) | ATP + CMP → ADP + CDP | cytosol | 2.7.4.25, 2.7.4.14 | CRv4_Au5_s1_g1566_t1 or CRv4_Au5_s2_g8679_t1 | -
Nucleoside-diphosphate kinase (ATP:CDP) | ATP + CDP → ADP + CTP | cytosol | 2.7.4.6 | CRv4_Au5_s12_g4237_t1 or CRv4_Au5_s16_g6072_t1 or CRv4_Au5_s16_g6147_t1 or CRv4_Au5_s26_g9990_t1 | -
Nucleoside-triphosphatase (CTP) | CTP + H2O → CDP + H+ + Phosphate | cytosol | 3.6.1.5, 3.6.1.15 | CRv4_Au5_s6_g12868_t1 | -
CDP phosphohydrolase | CDP + H2O → CMP + H+ + Phosphate | cytosol | 3.6.1.6, 3.6.1.5 | CRv4_Au5_s6_g12868_t1 | -
Ribonucleoside-diphosphate reductase (CDP) | CDP + Reduced thioredoxin → DCDP + H2O + Oxidized thioredoxin | cytosol | 1.17.4.1 | (CRv4_Au5_s12_g2932_t1 and CRv4_Au5_s12_g2898_t1 and CRv4_Au5_s12_g4161_t1) or (CRv4_Au5_s12_g2932_t1 and CRv4_Au5_s12_g2898_t1 and CRv4_Au5_s9_g15314_t1) or (CRv4_Au5_s12_g2932_t1 and CRv4_Au5_s12_g3262_t1 and CRv4_Au5_s12_g4161_t1) or (CRv4_Au5_s12_g2932_t1 and CRv4_Au5_s12_g3262_t1 and CRv4_Au5_s9_g15314_t1) | -
Nucleoside-diphosphate kinase (ATP:dCDP) | ATP + DCDP → ADP + DCTP | cytosol | 2.7.4.6 | CRv4_Au5_s12_g4237_t1 or CRv4_Au5_s16_g6072_t1 or CRv4_Au5_s16_g6147_t1 or CRv4_Au5_s26_g9990_t1 | -
DCTP:cytidine 5'-phosphotransferase | Cytidine + DCTP → CMP + DCDP + H+ | cytosol | 2.7.1.48 | CRv4_Au5_s13_g4539_t1 or CRv4_Au5_s16_g6690_t1 or CRv4_Au5_s2_g8820_t1 | -
DCTP:uridine 5'-phosphotransferase | DCTP + Uridine → DCDP + H+ + UMP | cytosol | 2.7.1.48 | CRv4_Au5_s13_g4539_t1 or CRv4_Au5_s16_g6690_t1 or CRv4_Au5_s2_g8820_t1 | -
Uracil phosphoribosyltransferase | 5-Phospho-alpha-D-ribose 1-diphosphate + Uracil ⇌ Diphosphate + UMP | cytosol | 2.4.2.9 | CRv4_Au5_s16_g6690_t1 | -
UMP kinase | ATP + UMP → ADP + UDP | cytosol | 2.7.4.4, 2.7.4.22, 2.7.4.14 | CRv4_Au5_s1_g1566_t1 or CRv4_Au5_s2_g8679_t1 | -
5'-nucleotidase (UMP) | H2O + UMP → Phosphate + Uridine | cytosol | 3.1.3.5 | CRv4_Au5_s10_g777_t1 or CRv4_Au5_s13_g4526_t1 | -
Uridine kinase  ATPUridine | ATP + Uridine → ADP + H+ + UMP | cytosol | 2.7.1.48, 2.7.1.213 | CRv4_Au5_s13_g4539_t1 or CRv4_Au5_s16_g6690_t1 or CRv4_Au5_s2_g8820_t1 | -
DATP:uridine 5'-phosphotransferase | DATP + Uridine → DADP + H+ + UMP | cytosol | 2.7.1.48 | CRv4_Au5_s13_g4539_t1 or CRv4_Au5_s16_g6690_t1 or CRv4_Au5_s2_g8820_t1 | -
DGTP:uridine 5'-phosphotransferase | DGTP + Uridine → DGDP + H+ + UMP | cytosol | 2.7.1.48 | CRv4_Au5_s13_g4539_t1 or CRv4_Au5_s16_g6690_t1 or CRv4_Au5_s2_g8820_t1 | -
UTP:uridine 5'-phosphotransferase | Uridine + UTP → H+ + UDP + UMP | cytosol | 2.7.1.48 | CRv4_Au5_s13_g4539_t1 or CRv4_Au5_s16_g6690_t1 or CRv4_Au5_s2_g8820_t1 | -
DTTP:uridine 5'-phosphotransferase | DTTP + Uridine → DTDP + H+ + UMP | cytosol | 2.7.1.48 | CRv4_Au5_s13_g4539_t1 or CRv4_Au5_s16_g6690_t1 or CRv4_Au5_s2_g8820_t1 | -
Nucleoside-diphosphate kinase (ATP:dTDP) | ATP + DTDP → ADP + DTTP | cytosol | 2.7.4.6 | CRv4_Au5_s12_g4237_t1 or CRv4_Au5_s16_g6072_t1 or CRv4_Au5_s16_g6147_t1 or CRv4_Au5_s26_g9990_t1 | -
DTTP nucleotidohydrolase | DTTP + H2O → DTDP + H+ + Phosphate | cytosol | 3.6.1.39, 3.6.1.5 | CRv4_Au5_s6_g12868_t1 | -
DTDP phosphohydrolase | DTDP + H2O → DTMP + H+ + Phosphate | cytosol | 3.6.1.5 | CRv4_Au5_s6_g12868_t1 | -
DTMP kinase | ATP + DTMP → ADP + DTDP | cytosol | 2.7.4.13, 2.7.4.12, 2.7.4.9 | CRv4_Au5_s3_g10960_t1 or CRv4_Au5_s3_g10961_t1 | -
5'-nucleotidase (dTMP) | DTMP + H2O → Phosphate + Thymidine | cytosol | 3.1.3.35, 3.1.3.89, 3.1.3.5 | CRv4_Au5_s10_g777_t1 or CRv4_Au5_s13_g4526_t1 | -
Thymidine kinase (ATP:thymidine) | ATP + Thymidine → ADP + DTMP + H+ | cytosol | 2.7.1.145, 2.7.1.21 | CRv4_Au5_s12_g2944_t1 | -
DTTP:cytidine 5'-phosphotransferase | Cytidine + DTTP → CMP + DTDP + H+ | cytosol | 2.7.1.48 | CRv4_Au5_s13_g4539_t1 or CRv4_Au5_s16_g6690_t1 or CRv4_Au5_s2_g8820_t1 | -
DUTP:uridine 5'-phosphotransferase | DUTP + Uridine → DUDP + H+ + UMP | cytosol | 2.7.1.48 | CRv4_Au5_s13_g4539_t1 or CRv4_Au5_s16_g6690_t1 or CRv4_Au5_s2_g8820_t1 | -
Nucleoside-diphosphate kinase (ATP:dUDP) | ATP + DUDP → ADP + DUTP | cytosol | 2.7.4.6 | CRv4_Au5_s12_g4237_t1 or CRv4_Au5_s16_g6072_t1 or CRv4_Au5_s16_g6147_t1 or CRv4_Au5_s26_g9990_t1 | -
DUTP:cytidine 5'-phosphotransferase | Cytidine + DUTP → CMP + DUDP + H+ | cytosol | 2.7.1.48 | CRv4_Au5_s13_g4539_t1 or CRv4_Au5_s16_g6690_t1 or CRv4_Au5_s2_g8820_t1 | -
DUTP diphosphatase | DUTP + H2O → DUMP + H+ + Diphosphate | cytosol | 3.6.1.-, 3.6.1.23, 3.6.1.9 | CRv4_Au5_s11_g2513_t1 or CRv4_Au5_s16_g6410_t1 | -
Uridylate kinase (dUMP) | ATP + DUMP → ADP + DUDP | cytosol | 2.7.4.13, 2.7.4.4, 2.7.4.9 | CRv4_Au5_s3_g10960_t1 or CRv4_Au5_s3_g10961_t1 | -
5'-nucleotidase (dUMP) | DUMP + H2O → Deoxyuridine + Phosphate | cytosol | 3.1.3.5, 3.1.3.89 | CRv4_Au5_s10_g777_t1 or CRv4_Au5_s13_g4526_t1 | -
Deoxyuridine kinase (ATP:Deoxyuridine) | ATP + Deoxyuridine → ADP + DUMP + H+ | cytosol | 2.7.1.145, 2.7.1.21 | CRv4_Au5_s12_g2944_t1 | -
Uridine kinase (GTP:Uridine) | GTP + Uridine → GDP + H+ + UMP | cytosol | 2.7.1.48 | CRv4_Au5_s13_g4539_t1 or CRv4_Au5_s16_g6690_t1 or CRv4_Au5_s2_g8820_t1 | -
Uridine kinase (ITP:Uridine) | ITP + Uridine → H+ + IDP + UMP | cytosol | 2.7.1.48 | CRv4_Au5_s13_g4539_t1 or CRv4_Au5_s16_g6690_t1 or CRv4_Au5_s2_g8820_t1 | -
Thioredoxin reductase (NADPH) | H+ + NADPH + Oxidized thioredoxin → NADP+ + Reduced thioredoxin | cytosol | 1.8.1.9, 1.6.4.5 | (CRv4_Au5_s12_g4161_t1 and CRv4_Au5_s8_g14830_t1) or (CRv4_Au5_s12_g4161_t1 and CRv4_Au5_s2_g8777_t1) or (CRv4_Au5_s12_g4161_t1 and CRv4_Au5_s7_g14543_t1) or (CRv4_Au5_s9_g15314_t1 and CRv4_Au5_s8_g14830_t1) or (CRv4_Au5_s9_g15314_t1 and CRv4_Au5_s2_g8777_t1) or (CRv4_Au5_s9_g15314_t1 and CRv4_Au5_s7_g14543_t1) | -
Ribonucleoside triphosphate reductase  CTP | CTP + Reduced thioredoxin → DCTP + H2O + Oxidized thioredoxin | cytosol | 1.17.4.2 | (CRv4_Au5_s27_g10030_t1 and CRv4_Au5_s12_g4161_t1) or (CRv4_Au5_s27_g10030_t1 and CRv4_Au5_s9_g15314_t1) | -
Ribonucleoside-diphosphate reductase (UDP) | Reduced thioredoxin + UDP → DUDP + H2O + Oxidized thioredoxin | cytosol | 1.17.4.1 | (CRv4_Au5_s12_g2932_t1 and CRv4_Au5_s12_g2898_t1 and CRv4_Au5_s12_g4161_t1) or (CRv4_Au5_s12_g2932_t1 and CRv4_Au5_s12_g2898_t1 and CRv4_Au5_s9_g15314_t1) or (CRv4_Au5_s12_g2932_t1 and CRv4_Au5_s12_g3262_t1 and CRv4_Au5_s12_g4161_t1) or (CRv4_Au5_s12_g2932_t1 and CRv4_Au5_s12_g3262_t1 and CRv4_Au5_s9_g15314_t1) | -
Ribonucleoside triphosphate reductase  UTP | Reduced thioredoxin + UTP → DUTP + H2O + Oxidized thioredoxin | cytosol | 1.17.4.2 | (CRv4_Au5_s27_g10030_t1 and CRv4_Au5_s12_g4161_t1) or (CRv4_Au5_s27_g10030_t1 and CRv4_Au5_s9_g15314_t1) | -
ATP:dCDP phosphotransferase, mitochondria | ATP + DCDP → ADP + DCTP | mitochondria | 2.7.4.6 | CRv4_Au5_s26_g9990_t1 | -
Cytidylate kinase (dCMP) | ATP + DCMP → ADP + DCDP | cytosol | 2.7.4.13, 2.7.4.14, 2.7.4.25 | CRv4_Au5_s1_g1566_t1 or CRv4_Au5_s2_g8679_t1 | -
ATP:dTDP phosphotransferase, mitochondria | ATP + DTDP → ADP + DTTP | mitochondria | 2.7.4.6 | CRv4_Au5_s26_g9990_t1 | -
ATP:dUDP phosphotransferase, mitochondria | ATP + DUDP → ADP + DUTP | mitochondria | 2.7.4.6 | CRv4_Au5_s26_g9990_t1 | -
Nucleoside-diphosphate kinase (ATP:UDP) | ATP + UDP → ADP + UTP | cytosol | 2.7.4.6 | CRv4_Au5_s12_g4237_t1 or CRv4_Au5_s16_g6072_t1 or CRv4_Au5_s16_g6147_t1 or CRv4_Au5_s26_g9990_t1 | -
CTP synthase  NH3 | ATP + Ammonium + UTP → ADP + CTP + 2 H+ + Phosphate | cytosol | 6.3.4.2 | CRv4_Au5_s9_g15596_t1 | -
UTP:cytidine 5'-phosphotransferase | Cytidine + UTP → CMP + H+ + UDP | cytosol | 2.7.1.48 | CRv4_Au5_s13_g4539_t1 or CRv4_Au5_s16_g6690_t1 or CRv4_Au5_s2_g8820_t1 | -
CTP synthase (glutamine) | ATP + L-Glutamine + H2O + UTP → ADP + CTP + L-Glutamate + 2 H+ + Phosphate | cytosol | 6.3.4.2 | CRv4_Au5_s9_g15596_t1 | -
Nucleoside-triphosphatase (UTP) | H2O + UTP → H+ + Phosphate + UDP | cytosol | 3.6.1.39, 3.6.1.5, 3.1.3.2, 3.6.1.15 | CRv4_Au5_s6_g12868_t1 | -
Nucleoside triphosphate pyrophosphorylase (utp) | H2O + UTP → H+ + Diphosphate + UMP | cytosol | 3.6.1.8, 3.6.1.9 | CRv4_Au5_s11_g2513_t1 | -
ATP:UDP phosphotransferase, mitochondria | ATP + UDP → ADP + UTP | mitochondria | 2.7.4.6 | CRv4_Au5_s26_g9990_t1 | -
5'-nucleotidase (CMP) | CMP + H2O → Cytidine + Phosphate | cytosol | 3.1.3.5, 3.1.3.91 | CRv4_Au5_s10_g777_t1 or CRv4_Au5_s13_g4526_t1 | -
ATP:cytidine 5'-phosphotransferase | ATP + Cytidine → ADP + CMP + H+ | cytosol | 2.7.1.48, 2.7.1.213 | CRv4_Au5_s13_g4539_t1 or CRv4_Au5_s16_g6690_t1 or CRv4_Au5_s2_g8820_t1 | -
Cytidine deaminase | Cytidine + H2O + H+ → Ammonium + Uridine | cytosol | 3.5.4.5 | CRv4_Au5_s13_g4476_t1 | -
Cytidine hydrolase | Cytidine + H2O → Cytosine + D-Ribose | cytosol | 3.2.2.3, 3.2.2.8 | CRv4_Au5_s4_g11759_t1 | -
Cytosine deaminase | Cytosine + H2O + H+ → Ammonium + Uracil | cytosol | 3.5.4.1 | CRv4_Au5_s12_g3266_t1 | -
DATP:cytidine 5'-phosphotransferase | Cytidine + DATP → CMP + DADP + H+ | cytosol | 2.7.1.48 | CRv4_Au5_s13_g4539_t1 or CRv4_Au5_s16_g6690_t1 or CRv4_Au5_s2_g8820_t1 | -
DGTP:cytidine 5'-phosphotransferase | Cytidine + DGTP → CMP + DGDP + H+ | cytosol | 2.7.1.48 | CRv4_Au5_s13_g4539_t1 or CRv4_Au5_s16_g6690_t1 or CRv4_Au5_s2_g8820_t1 | -
Cytidine kinase (GTP) | Cytidine + GTP → CMP + GDP + H+ | cytosol | 2.7.1.48, 2.7.1.213 | CRv4_Au5_s13_g4539_t1 or CRv4_Au5_s16_g6690_t1 or CRv4_Au5_s2_g8820_t1 | -
ITP:cytidine 5'-phosphotransferase | Cytidine + ITP → CMP + H+ + IDP | cytosol | 2.7.1.48 | CRv4_Au5_s13_g4539_t1 or CRv4_Au5_s16_g6690_t1 or CRv4_Au5_s2_g8820_t1 | -
DCMP deaminase | DCMP + H2O + H+ → DUMP + Ammonium | cytosol | 3.5.4.12 | CRv4_Au5_s33_g11425_t1 | -
5'-nucleotidase (dCMP) | DCMP + H2O → Deoxycytidine + Phosphate | cytosol | 3.1.3.5, 3.1.3.89 | CRv4_Au5_s10_g777_t1 or CRv4_Au5_s13_g4526_t1 | -
Deoxycytidine deaminase | Deoxycytidine + H2O + H+ → Deoxyuridine + Ammonium | cytosol | 3.5.4.5 | CRv4_Au5_s13_g4476_t1 | -
Dihydoorotic acid dehydrogenase  irreversible | (S)-Dihydroorotate + O2 ⇌ Hydrogen peroxide + Orotate | cytosol | 1.3.99.11 | CRv4_Au5_s6_g13154_t1 | -
Orotate phosphoribosyltransferase | Orotidine 5'-phosphate + Diphosphate ⇌ Orotate + 5-Phospho-alpha-D-ribose 1-diphosphate | cytosol | 2.4.2.10 | CRv4_Au5_s1_g1947_t1 | -
Carbamoyl-phosphate synthase (glutamine-hydrolysing) | 2 ATP + L-Glutamine + H2O + Bicarbonate → 2 ADP + Carbamoyl phosphate + L-Glutamate + 2 H+ + Phosphate | cytosol | 6.3.5.5 | CRv4_Au5_s6_g13565_t1 and CRv4_Au5_s28_g10053_t1 | -
Aspartate carbamoyltransferase, cytosol | L-Aspartate + Carbamoyl phosphate → N-Carbamoyl-L-aspartate + Phosphate | cytosol | 2.1.3.2 | CRv4_Au5_s2_g8400_t1 | -
Hydrogen-carbonate:L-glutamine amido-ligase, mitochondria | 2 ATP + L-Glutamine + H2O + Bicarbonate → 2 ADP + Carbamoyl phosphate + L-Glutamate + 2 H+ + Phosphate | mitochondria | 6.3.5.5 | CRv4_Au5_s6_g13565_t1 and CRv4_Au5_s28_g10053_t1 | -
Aspartate carbamoyltransferase, mitochondria | L-Aspartate + Carbamoyl phosphate → N-Carbamoyl-L-aspartate + Phosphate | mitochondria | 2.1.3.2 | CRv4_Au5_s2_g8400_t1 | -
Dihydroorotase | N-Carbamoyl-L-aspartate ⇌ (S)-Dihydroorotate + H2O + H+ | mitochondria | 3.5.2.3 | CRv4_Au5_s11_g2423_t1 | -
Dihydroorotate oxidase, mitochondria | (S)-Dihydroorotate + H+ + O2 ⇌ Hydrogen peroxide + Orotate | mitochondria | 1.3.99.11 | CRv4_Au5_s19_g8082_t1 and CRv4_Au5_s6_g13154_t1 | -
Orotidine-5'-phosphate decarboxylase | H+ + Orotidine 5'-phosphate → CO2 + UMP | cytosol | 4.1.1.23 | CRv4_Au5_s1_g1947_t1 | -
Thioredoxin-disulfide reductase, chloroplast | H+ + NADPH + Oxidized thioredoxin → NADP+ + Reduced thioredoxin | chloroplast | 1.8.1.9, 1.6.4.5 | (CRv4_Au5_s8_g14830_t1 or CRv4_Au5_s2_g8777_t1 or CRv4_Au5_s7_g14543_t1) and (CRv4_Au5_s23_g9860_t1 or CRv4_Au5_s5_g12205_t1 or CRv4_Au5_s14_g5492_t1 or CRv4_Au5_s10_g563_t1) | -
UDP-glucose glucophosphohydrolase | H2O + UDPglucose → D-Glucose 1-phosphate + 2 H+ + UMP | cytosol | 3.6.1.8, 3.6.1.45, 3.6.1.9 | CRv4_Au5_s18_g8079_t1 | -
Nucleoside diphosphatase  UDP | H2O + UDP → H+ + Phosphate + UMP | cytosol | 3.6.1.6, 3.6.1.5, 3.1.3.2, 3.6.1.9 | CRv4_Au5_s6_g12868_t1 | -